LDHA: innate immunity interactions
Curated in InnateDB. Organism: Homo sapiens.

- EPAS1 interacts with LDHA (physical association; LDHA dna). chromatin immunoprecipitation assay, epithelial cell, pancreatic ductal carcinoma cell, PMID 28193910
- HIF1A interacts with LDHA (physical association; LDHA dna). chromatin immunoprecipitation assay, epithelial cell, pancreatic ductal carcinoma cell, PMID 28193910
- ISG15 interacts with LDHA (physical association). affinity chromatography technology, PMID 16009940; unspecified method, epithelial cell, cervical cancer cell line, PMID 16009940
- LDHA interacts with HNF1A (physical association). coimmunoprecipitation, hepatocyte, hepatoma cell line, PMID 18160415; affinity chromatography technology, PMID 18160415